MNXR194354: reaction in the MetaNetX namespace

Reaction: siccayne + dimethylallyl diphosphate = pestalodiol + diphosphate
Mass and charge balanced.
Compounds:
- siccayne (MNXM1119386; chebi:156304), C11H10O2, charge 0, SMILES C=C(C)C#CC1=CC(O)=CC=C1O
- dimethylallyl diphosphate (MNXM132; chebi:57623), C5H9O7P2, charge -3, SMILES CC(C)=CCOP(=O)([O-])OP(=O)([O-])[O-]
- pestalodiol (MNXM1119387; chebi:156305), C16H18O2, charge 0, SMILES C=C(C)C#CC1=CC(O)=CC(CC=C(C)C)=C1O
- diphosphate (MNXM11; chebi:33019), HO7P2, charge -3, SMILES [H]OP(=O)([O-])OP(=O)([O-])[O-]

The same reaction in each source database:
- Rhea 65064: siccayne + dimethylallyl diphosphate = pestalodiol + diphosphate
